One subsystem of Koduru2022 - Lactococcus lactis subsp. cremoris MG1363 (BioModels MODEL2210190011), a genome-scale metabolic model of Lactococcus lactis: 4 reactions and 4 genes.

- dTTP + D Glucose 1 phosphate + H → dTDPglucose + Diphosphate in the cytosol. glucose 1 phosphate thymidylyltransferase (EC 2.7.7.24), encoded by COBRAProtein233 [LLMG_RS01090].
- dTDPglucose → dTDP 4 dehydro 6 deoxy D glucose + H2O in the cytosol. dTDPglucose 4 6 dehydratase (EC 4.2.1.46), encoded by COBRAProtein522 [LLMG_RS01105].
- dTDP 4 dehydro 6 deoxy D glucose ⇌ dTDP 4 dehydro 6 deoxy L mannose in the cytosol. dTDP 4 dehydrorhamnose 3 5 epimerase (EC 5.1.3.13), encoded by COBRAProtein520 [LLMG_RS01095].
- dTDP 6 deoxy L mannose + NADP+ ⇌ dTDP 4 dehydro 6 deoxy L mannose + H + Nicotinamide adenine dinucleotide phosphate reduced in the cytosol. dTDP 4 dehydrorhamnose reductase (EC 1.1.1.133), encoded by COBRAProtein521 [LLMG_RS01110].

Subsystem: Polyketide sugar unit biosynthesis